Relations of Homo sapiens F12 in Comparative Toxicogenomics Database, through Pathway Commons
Pathway Commons computed the links between genes from records about chemicals. Many just mean that two genes share a chemical or a treatment in the cited papers.

F12 has its expression controlled by NOG [PMID 27188386]; PIK3CA [PMID 20453058].
F12 has its state changed by ABCG2 [PMID 23896426, 37660740]; CA1 [PMID 23720494, 23896426]; EGF [PMID 1502195, 23896426]; ESR1 [PMID 23896426, 31689473]; GCLC [PMID 23896426]; HSPA1B [PMID 16513158, 23896426]; IFNA1 [PMID 16005709, 23896426]; IFNA13 [PMID 16005709, 23896426]; IFNG [PMID 19306086, 23896426]; IL1A [PMID 1502195, 9278552, 23896426]; IL1B [PMID 1502195, 23896426]; IL6 [PMID 16513158, 20471814, 21333594, 23896426]; LEP [PMID 10965932, 23896426]; MCOLN1 [PMID 20864526, 23896426]; MIR182 [PMID 22045813, 23896426]; MIR183 [PMID 22045813, 23896426]; MIR96 [PMID 22045813, 23896426]; MT1A [PMID 22995156, 23896426]; MT2A [PMID 20303360, 21328412, 23896426]; NBDY [PMID 23720494, 23896426]; NGB [PMID 19154338, 23896426]; PPCDC [PMID 23720494, 23896426]; PSEN1 [PMID 21239495, 23896426]; SLC11A2 [PMID 12388109, 19306086, 22562489, 23896426, 28904291]; SLC30A1 [PMID 18615482, 23896426].
F12 has its state changed by SLC30A2 [PMID 17065149, 17126599, 17349999, 19494234, 19496757, 23896426]; SLC30A3 [PMID 17349999, 23896426]; SLC30A5 [PMID 17234632, 23896426]; SLC30A8 [PMID 16984975, 23896426]; SLC39A1 [PMID 11301334, 12888280, 14525987, 15322118, 17126599, 23896426 and 1 more]; SLC39A14 [PMID 23896426, 28904291]; SLC39A4 [PMID 12801924, 14709598, 15322118, 17126599, 17202136, 23896426]; SLC39A6 [PMID 12839489, 17126599, 18272141, 23896426]; SLC39A8 [PMID 18390834, 22345571, 23896426, 26102734, 34822840]; SLC47A1 [PMID 23896426, 27871888]; SLC47A2 [PMID 23896426, 27871888]; SLC8A1 [PMID 10329968, 23896426]; TNF [PMID 7532385, 16513158, 19306086, 22345571, 23896426]; TRPM7 [PMID 23896426, 30770447, 32080757]; TRPV5 [PMID 23896426, 23968883]; TRPV6 [PMID 21146870, 23896426, 23968883].
F12 is affected by 2,3,7,8-tetrachlorodibenzodioxine [PMID 11007951, 21215274]; 5-aza-2'-deoxycytidine [PMID 23300844]; 5-fluorouracil [PMID 15352031]; CGP 52608 [PMID 28238834]; Copper [PMID 20971185, 24690739]; EC 3.4.15.1 (peptidyl-dipeptidase A) inhibitor [PMID 6383834]; N(alpha)-methyl-L-tryptophan [PMID 31054353]; N-Nitrosopyrrolidine [PMID 32234424]; O-methyleugenol [PMID 32234424]; Rosiglitazone [PMID 25572481]; Zinc deficiency; aflatoxin B1 [PMID 20106945, 27153756]; benzo[a]pyrene [PMID 20064835, 27901495, 32234424]; butanal [PMID 26079696]; cadmium atom; chondroitin sulfate [PMID 18434646]; cisplatin [PMID 23300844]; cycloheximide [PMID 11007951]; cyclosporin A [PMID 20106945, 25562108, 27989131]; disulfiram [PMID 24690739]; dorsomorphin [PMID 27188386]; ellagic acid [PMID 6343536]; entinostat [PMID 27188386]; hydralazine [PMID 17183730]; isoflavones [PMID 16365062].
F12 is affected by kaolin [PMID 6343536]; nickel atom [PMID 25583101]; niclosamide [PMID 36318118]; paracetamol [PMID 26690555, 29067470]; pentanal [PMID 26079696]; raloxifene hydrochloride [PMID 16359964]; sarin [PMID 19522546]; sodium arsenite [PMID 29301061, 34032870]; sulfoglycosphingolipid [PMID 6343536]; sulforaphane [PMID 31838189]; thimerosal [PMID 27188386]; urethane [PMID 28818685]; valproic acid [PMID 17183730, 25979313, 26272509, 27188386, 28001369, 29154799].
F12 is in a complex with RORA.